P2rx5 (MGI:MGI:2137026)
Organism: Mus musculus
Type: Gene Ontology causal activity model

Annotated activities:
- P2rx5 has extracellularly ATP-gated monoatomic cation channel activity [direct assay: PMID 11404011]
- P2rx5 acts causally upstream of or within cell surface receptor signaling pathway [author statement supported by traceable reference: PMID 11404011]
Other statements:
- P2rx5 (located in plasma membrane) [curator inference: PMID 11404011]